gadW regulon
Escherichia coli K-12 MG1655, CoryneRegNet 7

Regulator gene: b3515, DNA-binding transcriptional dual regulator GadW

Activated targets (3):
Operon starting at b3512
  - mdtE (b3513), multidrug efflux pump membrane fusion protein MdtE: experimental (RegulonDB)
  - gadE (b3512), DNA-binding transcriptional activator GadE: site TTAGCCATTTCAAACATTAT and ATGGCTGATATTTTCCGTAG, experimental (RegulonDB)
  - mdtF (b3514), multidrug efflux pump RND permease MdtF: experimental (RegulonDB)

Repressed targets (4):
Operon starting at b3506
  - slp (b3506), starvation lipoprotein: site AGGATATAAACATCAGACAG and TTTACGTTACTATCAGGCAT, experimental (RegulonDB)
  - dctR (b3507), putative DNA-binding transcriptional regulator DctR: experimental (RegulonDB)
Operon starting at b3517
  - gadW (b3515), DNA-binding transcriptional dual regulator GadW: site ATAGCTTATGTTTATAAAAA and ATGGCTGATCTTATTTCCAG, experimental (RegulonDB)
  - gadX (b3516), DNA-binding transcriptional dual regulator GadX: experimental (RegulonDB)

Targets with no stated sign (6):
Operon starting at b3517
  - gadA (b3517), glutamate decarboxylase A: site CTTAATTTAAATAACAAAAT and CTAAGCAGAAAAACGACTT and ATAATATAAACATTTAACAT and ATAATATTAAAAACAGACTT, experimental (RegulonDB)
Operon starting at b3510
  - yhiD (b3508), inner membrane protein YhiD: experimental (RegulonDB)
  - hdeA (b3510), periplasmic acid stress chaperone HdeA: site AAAATATCAAAATCAGATAT and TTTATTTCAATACAATGAGT and TTTTATTAAATCGACTGCAT, experimental (RegulonDB)
  - hdeB (b3509), periplasmic acid stress chaperone HdeB: experimental (RegulonDB)
Operon starting at b1493
  - gadC (b1492), L-glutamate:4-aminobutyrate antiporter: experimental (RegulonDB)
  - gadB (b1493), glutamate decarboxylase B: site ATATTACGCGAATAATATTT and TTCATTGAAAAACAATACAA and ATCACGTAAAAATCAGACCT and AAAATATCACTATTAGTACT, experimental (RegulonDB)
